Drug: Artemether and lumefantrine
KEGG drug D02484
Also called: Coartem (TN)

Properties:
Formula: C30H32Cl3NO. C16H26O5
Exact mass: 825.3330
Mol weight: 827.31
Component: Artemether, Lumefantrine

Efficacy:
Antimalarial

Diseases:
Malaria infections

Metabolism:
Enzyme: CYP3A

Class:
Metabolizing enzyme substrate
DG01633  CYP3A/CYP3A4 substrate

Classification:
Anatomical Therapeutic Chemical (ATC) classification > P ANTIPARASITIC PRODUCTS, INSECTICIDES AND REPELLENTS > P01 ANTIPROTOZOALS > P01B ANTIMALARIALS > P01BF Artemisinin and derivatives, combinations > P01BF01 Artemether and lumefantrine
USP drug classification > Antiparasitics > Antiprotozoals > Artemether/ Lumefantrine
Therapeutic category of drugs in Japan > 6  Agents against pathologic organisms and parasites > 64  Parasitics (systemic) > 641  Antiprotozoans > 6419  Others
Drug groups > Metabolizing enzyme substrate > DG01633  CYP3A/CYP3A4 substrate
Antimicrobials > Antiparasitics > Antmalarials > Artemisinin and derivatives
New drug approvals in the USA [br08319.html] > New molecular entities and new therapeutic biological products
New drug approvals in Japan [br08318.html] > Drugs with new active ingredients
New drug approvals in the USA, Europe and Japan [br08328.html] > Approval dates by FDA, EMA and PMDA
Drug metabolizing enzymes and transporters [br08309.html] > Drug metabolizing enzymes

Comment:
Therapeutic category: 6419
ATC code: P01BF01
Product: D02484<JP/US>

Cross-references:
CAS: 141204-94-6
PubChem: 17396663
LigandBox: D02484
J-GLOBAL: J1.857.386E
